RIPK3: pathway-derived functional interactions
Reactome functional interaction network. Organism: Homo sapiens.

- RIPK3 acts on [activation] CHUK, IKBKB, IKBKG.
- RIPK3 acts on [catalysis, same complex, shared input] RPS27A, UBA52, UBB, UBC.
- RIPK3 inhibits (-) [inhibition, same complex, same reaction, shared input] TICAM1, TLR3.
- RIPK3 is acted on by [activation, catalysis, inhibition, same complex, same reaction, shared input] RIPK1.
- RIPK3 is acted on by [activation, catalysis] CASP8.
- RIPK3 is acted on by [activation] CFLAR, FADD, FAS, FASLG, TNFRSF10A, TNFRSF10B, TNFSF10, TRADD, TRAF2.
- RIPK3 is acted on by [catalysis, same reaction] OGT.
- RIPK3 is acted on by [expression control] CTCF.
- RIPK3 is functionally linked, without direction, to [same complex, same reaction, shared input] CD14, LY96, STUB1, TICAM2, TLR4.
- RIPK3 is functionally linked, without direction, to [same complex, shared input] CDC37, HSP90AA1, PELI1, PRKN, UBE2L3, ZBP1.
- RIPK3 is functionally linked, without direction, to [same reaction] BIRC2, BIRC3, SARM1.